Organism: Homo sapiens
Source: HPA subcellular, additional location

Members (12):
ALX1, CD2, FKBP14, FRMD4B, GALNT10, GRAMD2B, LACTB2, PTGR3, S100A1, SCAND3, SGCE, SIPA1L3

Category: Golgi apparatus;Nucleoplasm